TRK1 (SGD:S000003665)
GO-CAM causal activity model. Organism: Saccharomyces cerevisiae S288C.

Annotated activities:
- TRK1 acts in intracellular potassium ion homeostasis [PMID 3043197]
- TRK1 has potassium ion transmembrane transporter activity [PMID 3043197]
Other statements:
- TRK1 (located in cell periphery) [PMID 26928762]
- TRK1 (located in membrane raft) [PMID 16166647]
- TRK1 (located in plasma membrane) [PMID 16166647]